Bmk NT1 toxin, Buthus martensii Karsch
Rattus norvegicus, Comparative Toxicogenomics Database, MeSH C000614633

Bmk NT1 toxin, Buthus martensii Karsch results in increased phosphorylation of protein:
- Mapk1, Mapk3 (PMID 30940546)

Interactions in context:
- 2-(1-(3-dimethylaminopropyl)-5-methoxyindol-3-yl)-3-(1H-indol-3-yl)maleimide inhibits the reaction [Bmk NT1 toxin, Buthus martensii Karsch results in increased phosphorylation of MAPK1 protein] (PMID 30940546)
- KN 62 inhibits the reaction [Bmk NT1 toxin, Buthus martensii Karsch results in increased phosphorylation of MAPK1 protein] (PMID 30940546)
- Tetrodotoxin inhibits the reaction [Bmk NT1 toxin, Buthus martensii Karsch results in increased phosphorylation of MAPK1 protein] (PMID 30940546)
- 2-(1-(3-dimethylaminopropyl)-5-methoxyindol-3-yl)-3-(1H-indol-3-yl)maleimide inhibits the reaction [Bmk NT1 toxin, Buthus martensii Karsch results in increased phosphorylation of MAPK3 protein] (PMID 30940546)
- KN 62 inhibits the reaction [Bmk NT1 toxin, Buthus martensii Karsch results in increased phosphorylation of MAPK3 protein] (PMID 30940546)
- Tetrodotoxin inhibits the reaction [Bmk NT1 toxin, Buthus martensii Karsch results in increased phosphorylation of MAPK3 protein] (PMID 30940546)

Effects on cell and tissue processes:
- Bmk NT1 toxin, Buthus martensii Karsch results in increased calmodulin-dependent protein kinase activity, in Cerebrum, Neurons, Cells, Cultured (PMID 30940546)
- Bmk NT1 toxin, Buthus martensii Karsch results in increased cell death, in Cerebrum, Neurons, Cells, Cultured (PMID 30940546)
- 2-(1-(3-dimethylaminopropyl)-5-methoxyindol-3-yl)-3-(1H-indol-3-yl)maleimide inhibits the reaction [Bmk NT1 toxin, Buthus martensii Karsch results in decreased cell growth], in Cerebrum, Neurons, Cells, Cultured (PMID 30940546)
- Bmk NT1 toxin, Buthus martensii Karsch results in decreased cell growth, in Cerebrum, Neurons, Cells, Cultured (PMID 30940546)
- KN 62 inhibits the reaction [Bmk NT1 toxin, Buthus martensii Karsch results in decreased cell growth], in Cerebrum, Neurons, Cells, Cultured (PMID 30940546)
- KN 93 inhibits the reaction [Bmk NT1 toxin, Buthus martensii Karsch results in decreased cell growth], in Cerebrum, Neurons, Cells, Cultured (PMID 30940546)
- pyrazolanthrone inhibits the reaction [Bmk NT1 toxin, Buthus martensii Karsch results in decreased cell growth], in Cerebrum, Neurons, Cells, Cultured (PMID 30940546)
- SB 203580 inhibits the reaction [Bmk NT1 toxin, Buthus martensii Karsch results in decreased cell growth], in Cerebrum, Neurons, Cells, Cultured (PMID 30940546)
- U 0126 inhibits the reaction [Bmk NT1 toxin, Buthus martensii Karsch results in decreased cell growth], in Cerebrum, Neurons, Cells, Cultured (PMID 30940546)
